Candidate Homo sapiens genes, from OCR of the figure and alias matching: NRG3, NRG1, NRG4, NRG2, GRM3, ERBB4, PSD

Caption: The mutations in glutamate signaling pathway and its associated proteins in melanoma. Proteins that play an important functional role in glutamate signaling are shown. The number of somatic mutations in each gene is labeled in the circle. RTK, receptor tyrosine kinase; NMDAR, N-methyl-d-aspartic acid (NMDA) receptor; PSD complex, postsynaptic density complex; NRG, neuregulin; GRIN, glutamate receptor, ionotropic N-methyl D-aspartate; ERBB, epidermal growth factor receptor; PTPN, Protein tyrosine phosphatases, nonreceptor type.
Paper: Delving into somatic variation in sporadic melanoma. Vijay Walia, et al. Pigment Cell Melanoma Res. ;25(2):155-170. PMC3374856, F3
Pathway figure: Mutations in glutamate signaling pathway and its associated proteins in melanoma
